Left side:
- 3-oxotetradecanoyl-[ACP]: GENERIC:9645; reactive part O-(S-3-oxotetradecanoylpantetheine-4'-phosphoryl)-L-serine residue (CHEBI:78473)
- NADPH [NADPH(4−)]: CHEBI:57783; formula C21H26N7O17P3, charge -4; SMILES NC(=O)C1=CN([C@@H]2O[C@H](COP(=O)([O-])OP(=O)([O-])OC[C@H]3O[C@@H](n4cnc5c(N)ncnc54)[C@H](OP(=O)([O-])[O-])[C@@H]3O)[C@@H](O)[C@H]2O)C=CC1
- H(+) [hydron]: CHEBI:15378; formula H, charge 1; SMILES [H+]
Right side:
- (3R)-hydroxytetradecanoyl-[ACP]: GENERIC:9646; reactive part O-(S-3R-hydroxytetradecanoylpantetheine-4'-phosphoryl)-L-serine residue (CHEBI:78474)
- NADP(+) [NADP(3−)]: CHEBI:58349; formula C21H25N7O17P3, charge -3; SMILES NC(=O)c1ccc[n+]([C@@H]2O[C@H](COP(=O)([O-])OP(=O)([O-])OC[C@H]3O[C@@H](n4cnc5c(N)ncnc54)[C@H](OP(=O)([O-])[O-])[C@@H]3O)[C@@H](O)[C@H]2O)c1
Reaction SMILES (left to right): *N[C@@H](COP(=O)([O-])OCC(C)(C)[C@@H](O)C(=O)NCCC(=O)NCCSC(=O)CC(=O)CCCCCCCCCCC)C(*)=O.NC(=O)C1=CN([C@@H]2O[C@H](COP(=O)([O-])OP(=O)([O-])OC[C@H]3O[C@@H](N4C=NC5=C4N=CN=C5N)[C@H](OP(=O)([O-])[O-])[C@@H]3O)[C@@H](O)[C@H]2O)C=CC1.[H+]>>*N[C@@H](COP(=O)([O-])OCC(C)(C)[C@@H](O)C(=O)NCCC(=O)NCCSC(=O)C[C@H](O)CCCCCCCCCCC)C(*)=O.NC(=O)C1=CC=C[N+]([C@@H]2O[C@H](COP(=O)([O-])OP(=O)([O-])OC[C@H]3O[C@@H](N4C=NC5=C4N=CN=C5N)[C@H](OP(=O)([O-])[O-])[C@@H]3O)[C@@H](O)[C@H]2O)=C1
Status: approved, chemically balanced.

Enzymes curated in Swiss-Prot (5 proteins, 5 organisms):
- Homo sapiens (Human): FASN, Fatty acid synthase (P49327; physiological direction left-to-right; experimental; PMID:7567999, PMID:8962082, PMID:9356448)
- Bos taurus (Bovine): FASN, Fatty acid synthase (Q71SP7; physiological direction left-to-right; curator inference; PMID:16772574)
- Gallus gallus (Chicken): FASN, Fatty acid synthase (P12276; physiological direction left-to-right; by similarity)
- Mus musculus (Mouse): Fasn, Fatty acid synthase (P19096; physiological direction left-to-right; by similarity)
- Rattus norvegicus (Rat): Fasn, Fatty acid synthase (P12785; physiological direction left-to-right; by similarity)

Literature: PMID:7567999, PMID:9356448, PMID:8962082

These participants make up RHEA:41888: 3-oxotetradecanoyl-[ACP] + NADPH + H(+) = (3R)-hydroxytetradecanoyl-[ACP] + NADP(+)
